Pathway figure: Transsulfuration pathway
Paper: L‐cysteine/cystathionine‐β‐synthase‐induced relaxation in mouse aorta involves a L‐serine/sphingosine‐1‐phosphate/NO pathway. Emma Mitidieri, et al. Br J Pharmacol. 2020 Feb;177(4):734-744. PMC7024702, F1
Candidate Mus musculus genes, from OCR of the figure and alias matching: Cbs, Cat, hs

Caption: Transsulfuration pathway. L‐serine is a metabolic product of L‐cysteine via CBS. 3‐MST: 3‐mercaptopyruvate sulfurtransferase; CAT: cysteine aminotransferase; CBS: cystathionine β‐synthase; CSE: cystathionine γ‐lyase
